Green Synthesis of Gold Nanoparticles Using Plant Extracts as Beneficial Prospect for Cancer Theranostics
Green Synthesis of Gold Nanoparticles Using Plant Extracts as Beneficial Prospect for Cancer Theranostics. Kaushik Kumar Bharadwaj, et al. Molecules. 2021 Nov;26(21):6389. PMC8586976, F4

Anticancer mechanism of AuNPs. Entry of AuNPs into the cell’s endocytosis or cellular internalization through a lipid bilayer. AuNPs induce the apoptosis of cancerous cells through ROS-mediated mitochondrial dysfunction and caspase activation. AuNPs causes ER stress through the activation of caspase 4 and stress-related proteins, which also results in apoptosis. Damaged mitochondria release AIF, ENDO-G into the nucleus, which causes the final execution of cell death. AuNPs increases the expression of P53 and decreases the expression of CDK2, Cyclin E. It also elevates the expression of apoptotic gene bid, bax/bcl2, which ultimately leads to G0/G1 phase cell-cycle arrest. AuNP induces PCD and apoptosis through the interfering NF-κB signalling pathway.

Automatic matches of the figure's words to Homo sapiens gene names (unchecked): BID, BCL2, BAX, CDK2, ENDOG, ATF6
